fusarenon-X
Mus musculus, Comparative Toxicogenomics Database, MeSH C002469

Fusarenon-X results in increased expression of mRNA:
- Bad, Bax, Bcl2, Bcl2a1b, Bcl2l1, Bcl2l2, Casp4, Casp8, Casp9, Fas, Gzmb, Irf2, Map3k14, Nfkbie, Ngf, Tnfrsf1b, Tnfsf10, Traf1, Traf6, Trp53, Trp73 (PMID 24983900)
- Ccl2, Ccl7, Cxcl2, Il1b, Il6, Tnf (PMID 24793808)
- Ptgs2 (PMID 14514436)

Fusarenon-X results in decreased expression of mRNA:
- Bcl2, Bcl2a1c, Bid, Cd40lg, Fasl, Ngfr, Nr3c1, Tnfrsf10b, Traf3, Trp63, Xiap (PMID 24983900)

Fusarenon-X results in increased expression of protein:
- Cck (PMID 24385417)
